Causal activity model. Organism: Mus musculus.

1. ATP citrate synthase activity, enabled by Acly [direct assay: PMID 25450640]
   ATP(4-) + citric acid + coenzyme A(4-) => oxaloacetate(2-) + hydrogenphosphate + ADP(3-) + acetyl-CoA(4-)
   occurs in: cytosol [PMID 34491895]
   part of: malonyl-CoA biosynthetic process [PMID 25450640]
   provides input for step 2 (Acat2 acetyl-CoA C-acetyltransferase activity)

2. acetyl-CoA C-acetyltransferase activity, enabled by Acat2 [sequence orthology: PMID 4156910]
   acetyl-CoA(4-) => water + acetoacetyl-CoA(4-) + coenzyme A(4-)
   occurs in: cytosol [PMID 4156910]
   part of: isopentenyl diphosphate biosynthetic process, mevalonate pathway (part of cholesterol biosynthetic process) [PMID 36378328]
   provides input for step 3 (Hmgcs1 hydroxymethylglutaryl-CoA synthase activity)

3. hydroxymethylglutaryl-CoA synthase activity, enabled by Hmgcs1 [mutant phenotype: PMID 35671633]
   water + acetoacetyl-CoA(4-) + acetyl-CoA(4-) => hydron + (3S)-3-hydroxy-3-methylglutaryl-CoA(5-) + coenzyme A(4-)
   occurs in: cytosol [PMID 37579692]
   part of: isopentenyl diphosphate biosynthetic process, mevalonate pathway (part of cholesterol biosynthetic process) [PMID 35671633]
   provides input for step 4 (Hmgcr hydroxymethylglutaryl-CoA reductase (NADPH) activity)

4. hydroxymethylglutaryl-CoA reductase (NADPH) activity, enabled by Hmgcr [direct assay, mutant phenotype: PMID 11792727, PMID 12920113]
   hydron + (3S)-3-hydroxy-3-methylglutaryl-CoA(5-) + NADPH(4-) => (R)-mevalonate + coenzyme A(4-) + NADP(3-)
   occurs in: cytoplasmic side of endoplasmic reticulum membrane [PMID 22863805]
   part of: isopentenyl diphosphate biosynthetic process, mevalonate pathway (part of cholesterol biosynthetic process) [PMID 15845870]
   provides input for step 5 (Mvk mevalonate kinase activity)

5. mevalonate kinase activity, enabled by Mvk [direct assay, mutant phenotype: PMID 11792727, PMID 18008182, PMID 36189795]
   ATP(4-) + (R)-mevalonate => ADP(3-) + (R)-5-phosphonatomevalonate(3-)
   occurs in: cytosol [PMID 36189795]
   part of: isopentenyl diphosphate biosynthetic process, mevalonate pathway (part of cholesterol biosynthetic process) [PMID 36189795]
   provides input for step 6 (Pmvk phosphomevalonate kinase activity)

6. phosphomevalonate kinase activity, enabled by Pmvk [direct assay: PMID 11792727]
   ATP(4-) + (R)-5-phosphonatomevalonate(3-) => (R)-5-diphosphomevalonic acid + ADP(3-)
   occurs in: cytosol [PMID 11725955]
   part of: isopentenyl diphosphate biosynthetic process, mevalonate pathway (part of cholesterol biosynthetic process) [PMID 36323841]
   provides input for step 7 (Mvd diphosphomevalonate decarboxylase activity)

7. diphosphomevalonate decarboxylase activity, enabled by Mvd [direct assay: PMID 11792727]
   (R)-5-diphosphomevalonic acid + ATP(4-) => carbon dioxide + isopentenyl diphosphate + hydrogenphosphate + ADP(3-)
   occurs in: cytosol [PMID 12736493]
   part of: isopentenyl diphosphate biosynthetic process, mevalonate pathway (part of cholesterol biosynthetic process) [PMID 11792727]
   provides input for step 8 (Idi1 isopentenyl-diphosphate delta-isomerase activity)

8. isopentenyl-diphosphate delta-isomerase activity, enabled by Idi1 [direct assay: PMID 3189812]
   isopentenyl diphosphate => prenyl diphosphate
   occurs in: cytosol [PMID 29352187]
   part of: cholesterol biosynthetic process [PMID 3189812]
   provides input for step 9 (Fdps dimethylallyltranstransferase activity)

9. dimethylallyltranstransferase activity, enabled by Fdps [direct assay: PMID 23180723, PMID 3189812]
   prenyl diphosphate + isopentenyl diphosphate => geranyl diphosphate + diphosphate(3-)
   occurs in: cytosol [PMID 3189812]
   part of: cholesterol biosynthetic process [PMID 23180723, PMID 3189812]
   provides input for step 10 (Fdps (2E,6E)-farnesyl diphosphate synthase activity)

10. (2E,6E)-farnesyl diphosphate synthase activity, enabled by Fdps [direct assay: PMID 23180723, PMID 3189812]
   isopentenyl diphosphate + geranyl diphosphate => diphosphate(3-) + 2-trans,6-trans-farnesyl diphosphate(3-)
   occurs in: cytosol [PMID 3189812]
   part of: cholesterol biosynthetic process [PMID 23180723, PMID 3189812]
   provides input for step 11 (Fdft1 squalene synthase [NAD(P)H] activity)

11. squalene synthase [NAD(P)H] activity, enabled by Fdft1 [mutant phenotype: PMID 10521476]
   hydron + NADPH(4-) + 2-trans,6-trans-farnesyl diphosphate(3-) => squalene + presqualene diphosphate + diphosphate(3-) + NADP(3-)
   occurs in: cytoplasmic side of endoplasmic reticulum membrane [PMID 3189812]
   part of: cholesterol biosynthetic process [PMID 10521476, PMID 15793579]
   provides input for step 13 (Sqle squalene monooxygenase activity)

12. hydrolase activity, enabled by Plpp6 [direct assay, sequence orthology: PMID 16464866, PMID 36238896]
   water + presqualene diphosphate => presqualene monophosphate + hydrogenphosphate
   occurs in: cytoplasmic side of endoplasmic reticulum membrane [PMID 16464866]
   part of: cholesterol homeostasis [PMID 36238896]

13. squalene monooxygenase activity, enabled by Sqle [mutant phenotype: PMID 38613784]
   hydron + dioxygen + squalene + NADPH(4-) => water + (S)-2,3-epoxysqualene + NADP(3-)
   occurs in: cytoplasmic side of endoplasmic reticulum membrane [PMID 17374357]
   part of: cholesterol biosynthetic process [PMID 38613784]
   provides input for step 14 (Lss lanosterol synthase activity)

14. lanosterol synthase activity, enabled by Lss [mutant phenotype: PMID 32101538]
   (S)-2,3-epoxysqualene => lanosterol
   occurs in: cytoplasmic side of endoplasmic reticulum membrane [PMID 21818119]
   part of: cholesterol biosynthetic process [PMID 32101538]
   provides input for step 15 (Dhcr24 Delta24-sterol reductase activity)

15. Delta24-sterol reductase activity, enabled by Dhcr24 [mutant phenotype: PMID 34782454]
   hydron + lanosterol + NADPH(4-) => NADP(3-) + 24,25-dihydrolanosterol
   occurs in: endoplasmic reticulum membrane [PMID 30535733]
   part of: cholesterol biosynthetic process [PMID 34782454]

16. sterol 14-demethylase activity, enabled by Cyp51 [mutant phenotype: PMID 25739789]
   hydron + dioxygen + NADPH(4-) + 24,25-dihydrolanosterol => water + formate + NADP(3-) + 4,4-dimethyl-8,14-cholestadien-3beta-ol
   occurs in: endoplasmic reticulum membrane [PMID 14630712]
   part of: cholesterol biosynthetic process [PMID 25739789]

17. Delta14-sterol reductase activity, enabled by Tm7sf2 [genetic interaction: PMID 17403717]
   hydron + NADPH(4-) + 4,4-dimethyl-8,14-cholestadien-3beta-ol => NADP(3-) + 4,4-dimethyl-5alpha-cholest-8-en-3beta-ol
   occurs in: endoplasmic reticulum membrane [PMID 18785926]
   part of: cholesterol biosynthetic process [PMID 17403717]

18. C-4 methylsterol oxidase activity, enabled by Msmo1 [sequence orthology: PMID 38488003]
   4,4-dimethyl-5alpha-cholest-8-en-3beta-ol + dioxygen + NADPH(4-) + hydron => 3beta-hydroxy-4beta-methyl-5alpha-cholest-8-ene-4alpha-carboxylate + water + NADP(3-)
   occurs in: endoplasmic reticulum membrane [PMID 8663358]
   part of: cholesterol biosynthetic process [PMID 38488003]

19. C-4 methylsterol oxidase activity, enabled by Faxdc2 [sequence orthology: PMID 38488003]
   hydron + dioxygen + NADPH(4-) + 4,4-dimethyl-5alpha-cholest-8-en-3beta-ol => water + NADP(3-) + 3beta-hydroxy-4beta-methyl-5alpha-cholest-8-ene-4alpha-carboxylate
   occurs in: endoplasmic reticulum membrane [PMID 38488003]
   part of: cholesterol biosynthetic process [PMID 38488003]

20. 3-beta-hydroxysteroid dehydrogenase [NAD(P)+]/C4-decarboxylase activity, enabled by Nsdhl [mutant phenotype: PMID 10369263]
   NAD(1-) + 3beta-hydroxy-4beta-methyl-5alpha-cholest-8-ene-4alpha-carboxylate => hydron + carbon dioxide + NADH(2-) + 4alpha-methyl-5alpha-cholest-8-en-3-one
   occurs in: endoplasmic reticulum membrane [PMID 14506130]
   part of: cholesterol biosynthetic process [PMID 10369263]

21. 3-beta-hydroxysteroid 3-dehydrogenase (NADP+) activity, enabled by Hsd17b7 [mutant phenotype: PMID 26921468]
   hydron + NADPH(4-) + 4alpha-methyl-5alpha-cholest-8-en-3-one => NADP(3-) + 4alpha-methyl-5alpha-cholest-8-en-3beta-ol
   occurs in: endoplasmic reticulum membrane [PMID 12829805]
   part of: cholesterol biosynthetic process [PMID 26921468]

22. C-4 methylsterol oxidase activity, enabled by Faxdc2 [sequence orthology: PMID 38488003]
   4alpha-methyl-5alpha-cholest-8-en-3beta-ol => 3beta-hydroxy-5alpha-cholest-8-ene-4alpha-carboxylate
   occurs in: endoplasmic reticulum membrane [PMID 38488003]
   part of: cholesterol biosynthetic process [PMID 38488003]

23. 3-beta-hydroxysteroid dehydrogenase [NAD(P)+]/C4-decarboxylase activity, enabled by Nsdhl [mutant phenotype: PMID 10369263]
   NAD(1-) + 3beta-hydroxy-5alpha-cholest-8-ene-4alpha-carboxylate => hydron + carbon dioxide + NADH(2-) + 5alpha-cholest-8-en-3-one
   occurs in: endoplasmic reticulum membrane [PMID 14506130]
   part of: cholesterol biosynthetic process [PMID 10369263]
   provides input for step 24 (Hsd17b7 3-beta-hydroxysteroid 3-dehydrogenase (NADP+) activity)

24. 3-beta-hydroxysteroid 3-dehydrogenase (NADP+) activity, enabled by Hsd17b7 [mutant phenotype: PMID 20185768]
   hydron + NADPH(4-) + 5alpha-cholest-8-en-3-one => NADP(3-) + 5alpha-cholest-8-en-3beta-ol
   occurs in: endoplasmic reticulum membrane [PMID 12829805]
   part of: cholesterol biosynthetic process [PMID 26921468]

25. cholestenol delta-isomerase activity, enabled by Ebp [direct assay: PMID 8798407]
   input: 5alpha-cholest-8-en-3beta-ol
   occurs in: endoplasmic reticulum membrane [PMID 12760743]
   part of: cholesterol biosynthetic process [PMID 32286791]

26. sterol transfer activity, enabled by Arv1 [mutant phenotype: PMID 20663892, PMID 26479315]
   occurs in: endoplasmic reticulum membrane [PMID 20663892]
   part of: cholesterol biosynthetic process [PMID 26479315]
   primary input: cholesterol
   starts from: endoplasmic reticulum membrane

27. delta7-sterol 5(6)-desaturase activity, enabled by Sc5d [mutant phenotype: PMID 12812989, PMID 16636072]
   occurs in: endoplasmic reticulum membrane [PMID 30535733]
   output: cholesta-5,7-dien-3beta-ol
   part of: cholesterol biosynthetic process [PMID 12812989, PMID 16636072]

28. 7-dehydrocholesterol reductase activity, enabled by Dhcr7 [mutant phenotype: PMID 16636072]
   cholesta-5,7-dien-3beta-ol => cholesterol
   part of: cholesterol biosynthetic process [PMID 16636072]

Gene products: Acat2, Acly, Arv1, Cyp51, Dhcr24, Dhcr7, Ebp, Faxdc2, Fdft1, Fdps, Hmgcr, Hmgcs1, Hsd17b7, Idi1, Lss, Msmo1, Mvd, Mvk, Nsdhl, Plpp6, Pmvk, Sc5d, Sqle, Tm7sf2

Model: Cholesterol biosynthetic process via lathosterol (Mouse)